ABCB1 (Homo sapiens): relations recorded in Comparative Toxicogenomics Database (part 1 of 2)
Pathway Commons computed the links between genes from records about chemicals. Many just mean that two genes share a chemical or a treatment in the cited papers.

ABCB1 catalyses a step that follows the step catalysed by ABCC10 [PMID 10617675, 18433974, 19841739, 28031414]; ABCG2 [PMID 8917702, 15112361, 15967469, 16936711, 17483874, 17526808 and 9 more]; ACHE [PMID 23748253, 30080993]; AGT [PMID 6257467, 7588239, 8423551, 8583479, 8952583, 16788141 and 7 more]; AGTR1 [PMID 22464980]; AHR [PMID 11147995]; AKR1B1 [PMID 8917702, 15112361, 15967469, 16936711, 17483874, 17526808 and 9 more]; ALB [PMID 1825077, 22464980]; ALPP [PMID 1495895, 15290871]; BCHE [PMID 23748253, 30080993]; CES2 [PMID 8930175, 11716702, 12171891, 15592324, 15655543, 16203781 and 2 more]; CRH [PMID 2831029, 8888355, 20570051, 22464980]; CYP11B1 [PMID 16054388, 19900470, 22172629, 22464980]; CYP11B2 [PMID 12525251, 12783697, 15731365, 16043663, 16054388, 19900470 and 2 more]; CYP17A1 [PMID 15290871, 21427057]; CYP19A1 [PMID 12568797, 15290871, 16030167, 16054388]; CYP2C19 [PMID 17112805, 20217574]; CYP2D6 [PMID 12584158, 15625333, 15932952, 16595712, 21241245, 23748253]; CYP3A4 [PMID 15290871, 22524704]; CYP3A7 [PMID 15290871, 15985487]; FSHB [PMID 15070871, 15290871]; GPX4 [PMID 11147995, 22433871]; HSD11B1 [PMID 15877012, 16054388, 16751407, 22178014, 22464980, 23264615 and 1 more]; HSD17B1 [PMID 15290871, 16054388]; HSD17B2 [PMID 15290871, 16054388, 18855374].
ABCB1 catalyses a step that follows the step catalysed by HSD17B4 [PMID 15290871, 16054388]; HSD17B7 [PMID 15290871, 16054388]; IGF2 [PMID 15290871, 24055520]; IL1B [PMID 12548226, 22464980]; IL6 [PMID 15290871]; LEP [PMID 16154199, 29967158, 30102254]; MAPK14 [PMID 14592955, 22464980]; NOX4 [PMID 11147995, 22433871]; NPPB [PMID 16333235, 20339970, 22464980]; NR3C1 [PMID 17716631, 22464980]; NR3C2 [PMID 16566900, 22464980]; OXT [PMID 16554389, 22464980]; PAFAH2 [PMID 11147995, 22433871]; PCYT1A [PMID 11147995, 18930839]; PEMT [PMID 11147995, 29416063]; PLPP6 [PMID 11147995, 18930839]; PNPLA6 [PMID 11147995, 36336212]; POMC [PMID 2551692, 2831029, 3015796, 9881897, 16551645, 21332028 and 3 more]; REN [PMID 18679781, 22464980]; SLC22A4 [PMID 8917702, 15112361, 15967469, 16936711, 17483874, 17526808 and 9 more]; SLC22A5 [PMID 8917702, 15112361, 15967469, 16936711, 17483874, 17526808 and 9 more]; SLC29A4 [PMID 8917702, 15112361, 15967469, 16936711, 17483874, 17526808 and 9 more]; SLC9A1 [PMID 8917702, 15112361, 15967469, 16936711, 17483874, 17526808 and 8 more]; STS [PMID 15290871, 16054388]; TBX19 [PMID 15290871, 16390921, 22464980].
ABCB1 catalyses a step that follows the step catalysed by TNF [PMID 11147995, 15290871, 16030167, 22433871].
ABCB1 catalyses a step that precedes the step catalysed by ABCB5 [PMID 15861398, 15899824]; ABCC1 [PMID 15861398, 20350534, 24161697]; ABCG2 [PMID 15861398, 17938326, 27816545]; AKR1A1 [PMID 9815696, 10617675, 12526924, 15861398, 18276838, 18322072 and 4 more]; AKR1B1 [PMID 9815696, 10510318, 10617675, 12526924, 18955043, 34217736 and 2 more]; AKR1B10 [PMID 9815696, 10617675, 12526924, 18955043, 19028477, 21640744 and 3 more]; AKR1C3 [PMID 9815696, 10617675, 12526924, 18955043, 20837989, 32588086 and 4 more]; APEX1 [PMID 9815696, 10190555, 10617675, 12526924, 18955043, 34217736 and 2 more]; ATP7A [PMID 15861398, 17510416]; CBR1 [PMID 9815696, 10617675, 12526924, 18579125, 18955043, 19204081 and 6 more]; CBR3 [PMID 9815696, 10617675, 12526924, 18955043, 20007405, 34217736 and 2 more]; CIAPIN1 [PMID 15861398, 18389626]; CYP3A4 [PMID 11934808, 12920490, 15896247]; KEAP1 [PMID 15861398, 25841332]; POLR1H [PMID 14726695, 15861398]; PPP1R1B [PMID 15861398, 17470401]; RALBP1 [PMID 15386349, 15861398]; RUNX3 [PMID 15756676, 15861398]; SLC22A16 [PMID 15861398, 15963465]; SOD2 [PMID 15964507, 16619034, 17895890, 18930813, 19265433, 20372086 and 2 more]; TP53 [PMID 15861398, 31976328].
ABCB1 changes the state of A2M [PMID 23896426, 25728017]; ABCC1 [PMID 15861398, 15880572]; ABLIM1 [PMID 25728017, 28903495]; ACP1 [PMID 25728017, 28903495]; ACTB [PMID 15112361, 21798748]; ADCYAP1R1 [PMID 25728017, 28903495]; ADD1 [PMID 25728017, 28903495]; ADGRB2 [PMID 25728017, 28903495]; ADGRL1 [PMID 25728017, 28903495]; AFF4 [PMID 25728017, 28903495]; AGPAT5 [PMID 25728017, 28903495]; AGT [PMID 23896426, 25728017]; AGTPBP1 [PMID 25728017, 28903495]; AHR [PMID 10359656, 14644660, 14646185, 15112361, 15169886, 17869316 and 6 more]; AKR1C1 [PMID 25728017, 28903495]; AKR1C2 [PMID 25728017, 28903495]; ALB [PMID 15112361, 15861398, 15884859, 16211657, 17378599, 23348005 and 2 more]; ALCAM [PMID 25728017, 28903495]; AMN1 [PMID 25728017, 28903495]; ANAPC2 [PMID 15861398, 21903591]; ANK2 [PMID 25728017, 28903495]; ANK3 [PMID 25728017, 28903495]; ANKRD12 [PMID 25728017, 28903495]; ANXA2 [PMID 23896426, 25728017]; AP2A1 [PMID 25728017, 28903495].
ABCB1 changes the state of AP2B1 [PMID 25728017, 28903495]; APBA2 [PMID 25728017, 28903495]; APCS [PMID 23896426, 25728017]; APLP2 [PMID 25728017, 28903495]; APOA1 [PMID 15112361, 23896426, 24963805, 25728017]; APOA2 [PMID 23896426, 25728017]; APOB [PMID 12612140, 15112361]; APP [PMID 11934808, 12182891, 15112361, 18537544, 22115781, 25673500 and 4 more]; AR [PMID 15112361, 15661808, 15861398, 20148354, 25752796]; ARHGAP1 [PMID 25728017, 28903495]; ARHGDIB [PMID 12874837, 15112361]; ARHGEF12 [PMID 25728017, 28903495]; ARL1 [PMID 25728017, 28903495]; ARL5A [PMID 25728017, 28903495]; ARMC8 [PMID 25728017, 28903495]; ATF2 [PMID 25728017, 28903495]; ATG12 [PMID 15112361, 25293876]; ATG5 [PMID 15112361, 25293876]; ATM [PMID 15861398, 22832221]; ATP2B4 [PMID 25728017, 28903495]; ATP5F1A [PMID 15112361, 21798748]; ATP5F1B [PMID 15112361, 21798748]; ATP5F1C [PMID 25728017, 28903495]; ATXN2 [PMID 25728017, 28903495]; AUTS2 [PMID 25728017, 28903495].
ABCB1 changes the state of AZGP1 [PMID 23896426, 25728017]; B3GALNT1 [PMID 25728017, 28903495]; BAD [PMID 15112361, 18455702]; BAG6 [PMID 25728017, 28903495]; BAX [PMID 15112361, 15131059, 15861398, 18455702, 21165570]; BBX [PMID 25728017, 28903495]; BCL2L1 [PMID 15112361, 18455702]; BCORL1 [PMID 25728017, 28903495]; BGLAP [PMID 25728017, 31756223]; BID [PMID 9815696, 10617675, 12526924, 12780785, 15112361, 15505089 and 32 more]; BIRC3 [PMID 15861398, 15899819]; BIRC5 [PMID 15112361, 15861398, 17124180, 18377872]; BLOC1S6 [PMID 25728017, 28903495]; BRCA1 [PMID 15861398, 22832221]; BTBD10 [PMID 25728017, 28903495]; BTBD8 [PMID 25728017, 28903495]; C3 [PMID 23896426, 25728017]; CABYR [PMID 25728017, 28903495]; CACHD1 [PMID 25728017, 28903495]; CADM3 [PMID 25728017, 28903495]; CADPS [PMID 25728017, 28903495]; CALML5 [PMID 23896426, 25728017]; CAMK2D [PMID 25728017, 28903495]; CAMK2G [PMID 25728017, 28903495]; CAMLG [PMID 25728017, 28903495].
ABCB1 changes the state of CARM1 [PMID 15861398, 19351845]; CASP10 [PMID 15112361, 21933852]; CASP14 [PMID 23896426, 25728017]; CASP2 [PMID 14757846, 15861398]; CASP3 [PMID 9815696, 10617675, 11779855, 12526924, 12672908, 12874837 and 158 more]; CASP7 [PMID 14688022, 15112361, 15861398, 16024631, 17653088, 18787224 and 2 more]; CASP8 [PMID 12107157, 15112361, 15703961, 15861398, 15897917, 15981920 and 20 more]; CASP9 [PMID 9815696, 10617675, 12526924, 15112361, 15555623, 15557793 and 42 more]; CBLB [PMID 25728017, 28903495]; CBR1 [PMID 15112361, 25526675, 25541467]; CCAR1 [PMID 15861398, 21903591, 30769864]; CCL2 [PMID 15112361, 17191019, 19158351, 20372086, 20816778, 21371465 and 2 more]; CCNA2 [PMID 15861398, 16537896]; CCNB1 [PMID 15112361, 15861398, 16537896, 19009557]; CCND1 [PMID 15112361, 22394507]; CCNE1 [PMID 12934110, 15112361, 15861398, 25124555]; CCSER2 [PMID 25728017, 28903495]; CD200 [PMID 25728017, 28903495]; CDC16 [PMID 25728017, 28903495]; CDK1 [PMID 15861398, 16537896]; CDK2 [PMID 11322924, 15112361]; CDKN1A [PMID 11322924, 12934110, 15112361, 15861398, 18269916, 19351845 and 1 more]; CDKN1B [PMID 11322924, 15112361]; CEBPB [PMID 15112361, 21857970, 25875015]; CEP57 [PMID 25728017, 28903495].
ABCB1 changes the state of CFTR [PMID 15861398, 17762173]; CHD3 [PMID 25728017, 28903495]; CHEK1 [PMID 15861398, 17991895]; CHID1 [PMID 25728017, 28903495]; CHL1 [PMID 25728017, 28903495]; CHMP3 [PMID 25728017, 28903495]; CHST11 [PMID 25728017, 28903495]; CLASP2 [PMID 25728017, 28903495]; CLIP2 [PMID 25728017, 28903495]; CLSTN1 [PMID 25728017, 28903495]; CLTA [PMID 25728017, 28903495]; CMC2 [PMID 25728017, 28903495]; COA8 [PMID 25728017, 28903495]; COL1A1 [PMID 15112361, 19814765]; COX20 [PMID 25728017, 28903495]; CP [PMID 15703452, 23896426, 25728017]; CRACD [PMID 25728017, 28903495]; CREBBP [PMID 15861398, 19351845]; CRELD1 [PMID 25728017, 28903495]; CSF2 [PMID 15112361, 15180920, 18346843]; CSNK2A1 [PMID 15112361, 21798748]; CSNK2A3 [PMID 15112361, 21798748]; CSNK2B [PMID 15112361, 21798748]; CSTA [PMID 23896426, 25728017]; CTNNB1 [PMID 15112361, 15670774].
ABCB1 changes the state of CTNND1 [PMID 25728017, 28903495]; CXCL10 [PMID 15112361, 21756928, 21967610, 26066604]; CXCL8 [PMID 15112361, 15180920, 17588137, 17884996, 18958421, 19135038 and 8 more]; CYCS [PMID 15112361, 15861398, 15917298, 18359480, 23300809]; CYP1A1 [PMID 10359656, 14644660, 14646185, 15112361, 17869316, 19034627 and 3 more]; CYP1A2 [PMID 10620351, 15112361]; CYP1B1 [PMID 15112361, 21053930]; DAAM1 [PMID 25728017, 28903495]; DAPK1 [PMID 25728017, 28903495]; DCD [PMID 23896426, 25728017]; DENND5A [PMID 25728017, 28903495]; DERL1 [PMID 25728017, 28903495]; DGUOK [PMID 25728017, 28903495]; DMAC2 [PMID 25728017, 28903495]; DMD [PMID 25728017, 28903495]; DMTN [PMID 25728017, 28903495]; DNAAF9 [PMID 25728017, 28903495]; DNMT1 [PMID 15861398, 17065238, 17124180, 17991895]; DRD2 [PMID 1380082, 8804920, 10831489, 12191584, 15710053, 16033416 and 17 more]; DSG1 [PMID 23896426, 25728017]; DSP [PMID 23896426, 25728017]; DST [PMID 25728017, 28903495]; E2F1 [PMID 15861398, 25124555]; EBF3 [PMID 25728017, 28903495]; EDN1 [PMID 15112361, 20021702].
ABCB1 changes the state of EEF1D [PMID 25728017, 28903495]; EGLN1 [PMID 25728017, 28903495]; EHBP1 [PMID 25728017, 28903495]; EHMT2 [PMID 15861398, 17124180]; EIF2AK2 [PMID 15861398, 29486283]; EIF2S1 [PMID 15861398, 29486283]; EIF3F [PMID 15112361, 21798748]; EIF4E [PMID 15112361, 15611226]; EIF4EBP1 [PMID 15112361, 15611226]; ELAVL2 [PMID 25728017, 28903495]; ELOC [PMID 25728017, 28903495]; EP300 [PMID 15112361, 20153296, 21857970]; EPB41 [PMID 25728017, 28903495]; EPB41L3 [PMID 25728017, 28903495]; EPS15L1 [PMID 25728017, 28903495]; ERBB2 [PMID 15112361, 18655187]; ESR1 [PMID 9751507, 11162928, 11502892, 14706564, 15112361, 15182386 and 6 more]; ESR2 [PMID 9751507, 11502892, 12224631, 14706564, 15112361, 15182386 and 4 more]; EXOC7 [PMID 25728017, 28903495]; F2 [PMID 8001500, 10580886, 15861398, 16376047, 21865289, 23896426 and 1 more]; FABP5 [PMID 23896426, 25728017]; FADD [PMID 15861398, 17970047]; FAM131A [PMID 25728017, 28903495]; FAM171B [PMID 25728017, 28903495]; FAS [PMID 15861398, 16039944, 17970047, 32946573].
ABCB1 changes the state of FCHSD2 [PMID 25728017, 28903495]; FER [PMID 25728017, 28903495]; FGFR1OP2 [PMID 25728017, 28903495]; FHL1 [PMID 25728017, 28903495]; FHOD3 [PMID 25728017, 28903495]; FLNA [PMID 25728017, 28903495]; FLOT2 [PMID 25728017, 28903495]; FLVCR1 [PMID 25728017, 28903495]; FNBP1L [PMID 25728017, 28903495]; FNTA [PMID 25728017, 28903495]; FOS [PMID 15112361, 21857970]; FTL [PMID 12644586, 15861398]; FTMT [PMID 12644586, 15861398]; G3BP2 [PMID 25728017, 28903495]; GAPDH [PMID 23896426, 25728017]; GATA1 [PMID 14623254, 15861398]; GC [PMID 23896426, 25728017]; GMFB [PMID 25728017, 28903495]; GNAS [PMID 25728017, 28903495]; GOLGA4 [PMID 25728017, 28903495]; GPM6B [PMID 25728017, 28903495]; GPR35 [PMID 15112361, 20919992, 21950657]; GRIA1 [PMID 25728017, 28903495]; GSDMD [PMID 15112361, 34791735]; GSK3B [PMID 25728017, 28903495].
ABCB1 changes the state of GSTA4 [PMID 25728017, 28903495]; GSTP1 [PMID 14623254, 15861398]; H2AX [PMID 15861398, 30769864]; HBB [PMID 23896426, 25728017]; HDAC1 [PMID 15861398, 17124180]; HDAC2 [PMID 15861398, 25124555]; HEXB [PMID 15112361, 31672514]; HGSNAT [PMID 25728017, 28903495]; HIF1A [PMID 15112361, 15861398, 17973296, 19714248, 20153296]; HIKESHI [PMID 25728017, 28903495]; HIPK2 [PMID 15861398, 19714248]; HMGB1 [PMID 15861398, 27807322]; HMGCS1 [PMID 25728017, 28903495]; HMOX1 [PMID 17244614, 32946573]; HNRNPC [PMID 25728017, 28903495]; HNRNPD [PMID 25728017, 28903495]; HNRNPM [PMID 25728017, 28903495]; HNRNPR [PMID 25728017, 28903495]; HP [PMID 23896426, 25728017]; HPX [PMID 23896426, 25728017]; HRAS [PMID 25728017, 28903495]; HRG [PMID 23896426, 25728017]; HRNR [PMID 23896426, 25728017]; HSD11B1 [PMID 15112361, 25526675]; HSF1 [PMID 17244614, 32946573].
ABCB1 changes the state of HSP90AA1 [PMID 15112361, 18655187, 21798748]; HSPA1A [PMID 17244614, 32946573]; HSPA2 [PMID 15112361, 21798748]; HSPH1 [PMID 25728017, 28903495]; HTR2A [PMID 7520908, 12191584, 16314884, 16948927, 17541883, 18708991 and 6 more]; HTR7 [PMID 17541883, 18708991, 18996971, 19509219, 20563569, 20827463 and 2 more]; IARS1 [PMID 25728017, 28903495]; IDI1 [PMID 25728017, 28903495]; IDO1 [PMID 15112361, 35906875]; IFNG [PMID 16321374]; IGF2BP2 [PMID 25728017, 28903495]; IGFBP3 [PMID 15112361, 16898267]; IGH [PMID 23896426, 25728017]; IGHA1 [PMID 23896426, 25728017]; IGHG4 [PMID 23896426, 25728017]; IGHM [PMID 23896426, 25728017]; IGKV3-20 [PMID 23896426, 25728017]; IGKV3D-15 [PMID 23896426, 25728017]; IL13 [PMID 15112361, 31672514]; IL18 [PMID 15112361, 34791735]; IL1B [PMID 15112361, 17588137, 18946510, 18958421, 19265175, 20600710 and 7 more]; IL2 [PMID 16321374]; IL4 [PMID 16321374]; IL6 [PMID 15112361, 15630180, 16426496, 16532021, 17191106, 17433488 and 10 more]; INHA [PMID 17541883, 18708991, 18838228, 20563569, 21449914, 22623266].
ABCB1 changes the state of INHBB [PMID 17541883, 18708991, 18838228, 20563569, 21449914, 22623266]; INIP [PMID 25728017, 28903495]; INPP4A [PMID 25728017, 28903495]; IQGAP1 [PMID 15112361, 24397597]; ISCU [PMID 25728017, 28903495]; ITIH4 [PMID 23896426, 25728017]; JCHAIN [PMID 23896426, 25728017]; JUN [PMID 10620351, 15112361, 15861398, 15880572, 19351845, 20148354]; JUND [PMID 10620351, 15112361]; JUP [PMID 23896426, 25728017]; KDM1A [PMID 25728017, 28903495]; KDM8 [PMID 15861398, 26025680]; KHDRBS3 [PMID 25728017, 28903495]; KIAA1191 [PMID 25728017, 28903495]; KIDINS220 [PMID 25728017, 28903495]; KIF21A [PMID 25728017, 28903495]; KIF2A [PMID 25728017, 28903495]; KIF5C [PMID 25728017, 28903495]; KMT2A [PMID 15112361, 17468513]; KMT2E [PMID 25728017, 28903495]; KMT5B [PMID 25728017, 28903495]; KNG1 [PMID 23896426, 25728017]; KPNA4 [PMID 20595473, 32641484]; KRT1 [PMID 23896426, 25728017]; KRT10 [PMID 23896426, 25728017].
ABCB1 changes the state of KRT14 [PMID 23896426, 25728017]; KRT15 [PMID 23896426, 25728017]; KRT16 [PMID 23896426, 25728017]; KRT17 [PMID 23896426, 25728017]; KRT2 [PMID 23896426, 25728017]; KRT5 [PMID 23896426, 25728017]; KRT6B [PMID 23896426, 25728017]; KRT6C [PMID 23896426, 25728017]; KRT9 [PMID 23896426, 25728017]; KYAT3 [PMID 25728017, 28903495]; LCORL [PMID 25728017, 28903495]; LHPP [PMID 25728017, 28903495]; LIFR [PMID 25728017, 28903495]; LIMCH1 [PMID 25728017, 28903495]; LMNA [PMID 15861398, 18840609]; LRRC27 [PMID 25728017, 28903495]; LRRFIP2 [PMID 25728017, 28903495]; LRRN3 [PMID 25728017, 28903495]; LSS [PMID 25728017, 28903495]; LYZ [PMID 15112361, 23355332]; MACIR [PMID 25728017, 28903495]; MAGI1 [PMID 25728017, 28903495]; MAP1LC3B [PMID 15112361, 28251795]; MAP4 [PMID 25728017, 28903495]; MAP4K4 [PMID 25728017, 28903495].
ABCB1 changes the state of MAPK1 [PMID 15112361, 24397597]; MAPK3 [PMID 15112361, 24397597]; MARCHF7 [PMID 25728017, 28903495]; MARK3 [PMID 25728017, 28903495]; MARK4 [PMID 25728017, 28903495]; MAST1 [PMID 25728017, 28903495]; MATR3 [PMID 25728017, 28903495]; MAZ [PMID 25728017, 28903495]; MDM2 [PMID 15861398, 19351845]; MECP2 [PMID 25728017, 28903495]; MED10 [PMID 25728017, 28903495]; MED31 [PMID 25728017, 28903495]; MEGF8 [PMID 25728017, 28903495]; MET [PMID 15112361, 25971889]; METTL26 [PMID 25728017, 28903495]; METTL5 [PMID 25728017, 28903495]; MFF [PMID 25728017, 28903495]; MIR9-1HG [PMID 25728017, 28903495]; MLH1 [PMID 25728017, 28903495]; MME [PMID 25673500, 25728017, 32946573]; MMP2 [PMID 15112361, 21867678, 22394507, 22871832, 24001813]; MMP24 [PMID 25728017, 28903495]; MMP9 [PMID 15112361, 15135307, 22595400]; MOB4 [PMID 25728017, 28903495]; MRPS11 [PMID 25728017, 28903495].
ABCB1 changes the state of MRPS18C [PMID 25728017, 28903495]; MSI1 [PMID 15861398, 25728017, 28903495, 29486283]; MSL1 [PMID 25728017, 28903495]; MTA1 [PMID 25728017, 28903495]; MTDH [PMID 25728017, 28903495]; MTIF3 [PMID 25728017, 28903495]; MXD1 [PMID 20595473, 26078298]; MXRA7 [PMID 25728017, 28903495]; MYL6 [PMID 25728017, 28903495]; NAT1 [PMID 20591428, 32946573]; NCDN [PMID 25728017, 28903495]; NCKAP1 [PMID 25728017, 28903495]; NCOA1 [PMID 8001500, 10580886, 21924250, 25728017, 28903495]; NCOA2 [PMID 15861398, 20595473, 27773686]; NEDD4L [PMID 25728017, 28903495]; NENF [PMID 25728017, 28903495]; NEO1 [PMID 25728017, 28903495]; NEPRO [PMID 25728017, 28903495]; NFKB1 [PMID 9973483, 15112361, 15555623, 15861398, 18852136, 21436125 and 1 more]; NFYA [PMID 15112361, 19009557]; NLGN2 [PMID 25728017, 28903495]; NLGN3 [PMID 25728017, 28903495]; NOLC1 [PMID 15861398, 17129415]; NOTCH1 [PMID 15112361, 21498710, 25108166]; NOVA1 [PMID 25728017, 28903495].
ABCB1 changes the state of NPR2 [PMID 25728017, 28903495]; NQO2 [PMID 15112361, 15350128]; NR1H4 [PMID 15861398, 20595473, 27773686]; NR1I2 [PMID 8001500, 10580886, 14977870, 15039302, 15112361, 26238175]; NR1I3 [PMID 8001500, 10580886, 21924250]; NRCAM [PMID 25728017, 28903495]; NREP [PMID 25728017, 28903495]; NRXN1 [PMID 25728017, 28903495]; NRXN2 [PMID 25728017, 28903495]; NRXN3 [PMID 25728017, 28903495]; NT5C2 [PMID 25728017, 28903495]; NTRK2 [PMID 25728017, 28903495]; OCRL [PMID 25728017, 28903495]; OLA1 [PMID 25728017, 28903495]; ORC4 [PMID 25728017, 28903495]; ORM1 [PMID 23896426, 25728017]; ORM2 [PMID 23896426, 25728017]; OS9 [PMID 25728017, 28903495]; OSBPL9 [PMID 25728017, 28903495]; OXR1 [PMID 25728017, 28903495]; PAFAH1B1 [PMID 25728017, 28903495]; PAPOLA [PMID 25728017, 28903495]; PAQR3 [PMID 25728017, 28903495]; PARK7 [PMID 23792957, 32946573]; PARP1 [PMID 9815696, 10617675, 10704466, 10766178, 11082532, 12168845 and 92 more].
ABCB1 changes the state of PCM1 [PMID 25728017, 28903495]; PCNA [PMID 15861398, 16537896]; PDCD4 [PMID 25728017, 28903495]; PDE9A [PMID 25728017, 28903495]; PDGFB [PMID 9581680, 15112361]; PGR [PMID 15861398, 25752796]; PI4KB [PMID 25728017, 28903495]; PIGX [PMID 25728017, 28903495]; PIP [PMID 23896426, 25728017]; PITHD1 [PMID 25728017, 28903495]; PKIA [PMID 25728017, 28903495]; PLAT [PMID 11107162, 15112361, 18419748, 21436125]; PLGRKT [PMID 25728017, 28903495]; PLXNB2 [PMID 25728017, 28903495]; PNISR [PMID 25728017, 28903495]; POLDIP3 [PMID 25728017, 28903495]; PON1 [PMID 15112361, 15169886, 20728021]; POSTN [PMID 25728017, 28903495]; POTEE [PMID 15112361, 33765217]; PPP2R3C [PMID 25728017, 28903495]; PPP2R5C [PMID 25728017, 28903495]; PPP3CA [PMID 15112361, 19880376]; PPP3R1 [PMID 15112361, 19880376]; PPP6C [PMID 25728017, 28903495]; PREPL [PMID 25728017, 28903495].
ABCB1 changes the state of PRKCD [PMID 9815696, 10617675, 11082532, 12526924, 15861398, 15917298 and 5 more]; PRL [PMID 1380082, 9696519, 9989566, 10084644, 11155212, 11561931 and 20 more]; PRMT9 [PMID 25728017, 28903495]; PSMA5 [PMID 25728017, 28903495]; PSMB7 [PMID 25728017, 28903495]; PSMD13 [PMID 25728017, 28903495]; PTGS2 [PMID 15112361, 21857970, 27279714]; PTK2 [PMID 9815696, 10617675, 10766178, 11502879, 11779855, 12379319 and 169 more]; PTPMT1 [PMID 25728017, 28903495]; PTPRF [PMID 25728017, 28903495]; PTS [PMID 25728017, 28903495]; PUF60 [PMID 25728017, 28903495]; PZP [PMID 23896426, 25728017]; R3HDM2 [PMID 25728017, 28903495]; RAB1A [PMID 25728017, 28903495]; RAB30 [PMID 25728017, 28903495]; RAB3GAP1 [PMID 25728017, 28903495]; RAD23B [PMID 25728017, 28903495]; RALGDS [PMID 25728017, 28903495]; RALGPS1 [PMID 25728017, 28903495]; RAN [PMID 25728017, 28903495]; RAP1B [PMID 25728017, 28903495]; RB1 [PMID 15861398, 16537896]; RBBP8 [PMID 15861398, 22832221]; RBL2 [PMID 15861398, 16537896].
ABCB1 changes the state of RBM12 [PMID 25728017, 28903495]; RBM26 [PMID 25728017, 28903495]; RBM5 [PMID 25728017, 28903495]; RBM6 [PMID 25728017, 28903495]; RELA [PMID 9973483, 15112361, 15555623, 15861398, 15899819, 18269916 and 3 more]; RELN [PMID 15861398, 17065238]; RFX3 [PMID 25728017, 28903495]; RLIG1 [PMID 25728017, 28903495]; RNF146 [PMID 25728017, 28903495]; RNF38 [PMID 25728017, 28903495]; RNMT [PMID 25728017, 28903495]; RPRD2 [PMID 25728017, 28903495]; RPS6 [PMID 20372086]; RPS6KA2 [PMID 25728017, 28903495]; RPS6KL1 [PMID 25728017, 28903495]; RRM2B [PMID 15861398, 26025680]; RSPRY1 [PMID 25728017, 28903495]; RTN4 [PMID 25728017, 28903495]; RUFY1 [PMID 25728017, 28903495]; RUNX1T1 [PMID 25728017, 28903495]; RUVBL2 [PMID 15112361, 21798748]; S100A4 [PMID 15112361, 21924240]; S100A9 [PMID 23896426, 25728017]; S100B [PMID 30076900, 32946573]; SAP30BP [PMID 25728017, 28903495].
ABCB1 changes the state of SAT2 [PMID 25728017, 28903495]; SBF1 [PMID 25728017, 28903495]; SCG3 [PMID 25728017, 28903495]; SCN1B [PMID 8001500, 10580886, 15922564]; SCN3A [PMID 8001500, 10580886, 15922564]; SDHC [PMID 25728017, 28903495]; SEC31A [PMID 25728017, 28903495]; SELENOP [PMID 16451871, 23896426, 25728017, 32946573]; SEMA6A [PMID 25728017, 28903495]; SERPINA1 [PMID 23896426, 25728017]; SERPINA3 [PMID 23896426, 25728017]; SERPINB3 [PMID 23896426, 25728017]; SERPINC1 [PMID 8001500, 10580886, 16376047]; SERPINE1 [PMID 11107162, 11681624, 20372086, 21436125]; SEZ6L [PMID 25728017, 28903495]; SF3B3 [PMID 15112361, 21798748]; SFXN1 [PMID 25728017, 28903495]; SH3KBP1 [PMID 25728017, 28903495]; SHBG [PMID 15112361, 25349334]; SHC3 [PMID 25728017, 28903495]; SHKBP1 [PMID 25728017, 28903495]; SIN3A [PMID 20595473, 26078298]; SKA2 [PMID 25728017, 28903495]; SLC22A4 [PMID 25490951, 32946573]; SMAD2 [PMID 15112361, 15580028].
ABCB1 changes the state of SMAD3 [PMID 15112361, 15580028]; SMAD4 [PMID 15112361, 15580028]; SMIM7 [PMID 25728017, 28903495]; SMPD4 [PMID 25728017, 28903495]; SMR3B [PMID 23896426, 25728017]; SNAP25 [PMID 25728017, 28903495]; SNCA [PMID 15112361, 20150427]; SNRPA1 [PMID 25728017, 28903495]; SNW1 [PMID 25728017, 28903495]; SP1 [PMID 15112361, 15661808, 15861398, 17124180, 18377872, 18419748 and 3 more]; SPATS2L [PMID 25728017, 28903495]; SPTAN1 [PMID 25728017, 28903495]; SQSTM1 [PMID 25728017, 28903495]; SREBF2 [PMID 15112361, 20728021]; SS18L1 [PMID 25728017, 28903495]; ST13 [PMID 15112361, 18655187]; ST8SIA2 [PMID 25728017, 28903495]; STARD3NL [PMID 25728017, 28903495]; STAT1 [PMID 15112361, 16077199]; STAT3 [PMID 15112361, 22394507, 25058526]; STAU2 [PMID 25728017, 28903495]; SYNE2 [PMID 25728017, 28903495]; TAC1 [PMID 25728017, 28903495]; TACC2 [PMID 25728017, 28903495]; TAF2 [PMID 25728017, 28903495].